1,2-Dimethylhydrazine (part 13 of 21)
Mus musculus, Comparative Toxicogenomics Database, MeSH D019813

- Folic Acid inhibits the reaction [1,2-Dimethylhydrazine results in increased expression of NFKB2 mRNA] (PMID 22206623)
- [1,2-Dimethylhydrazine co-treated with Folic Acid] results in decreased expression of NFKBIB mRNA (PMID 22206623)
- [1,2-Dimethylhydrazine co-treated with Folic Acid] results in decreased expression of NFS1 mRNA (PMID 22206623)
- [1,2-Dimethylhydrazine co-treated with Folic Acid] results in decreased expression of NFYA mRNA (PMID 22206623)
- [1,2-Dimethylhydrazine co-treated with Folic Acid] results in decreased expression of NGDN mRNA (PMID 22206623)
- Folic Acid inhibits the reaction [1,2-Dimethylhydrazine results in decreased expression of NGFR mRNA] (PMID 22206623)
- [1,2-Dimethylhydrazine co-treated with Folic Acid] results in increased expression of NGRN mRNA (PMID 22206623)
- [1,2-Dimethylhydrazine co-treated with Folic Acid] results in decreased expression of NHEJ1 mRNA (PMID 22206623)
- [1,2-Dimethylhydrazine co-treated with Folic Acid] results in decreased expression of NHERF1 mRNA (PMID 22206623)
- Folic Acid inhibits the reaction [1,2-Dimethylhydrazine results in increased expression of NHP2 mRNA] (PMID 22206623)
- [1,2-Dimethylhydrazine co-treated with Folic Acid] results in increased expression of NIBAN1 mRNA (PMID 22206623)
- [1,2-Dimethylhydrazine co-treated with Folic Acid] results in decreased expression of NIFK mRNA (PMID 22206623)
- [1,2-Dimethylhydrazine co-treated with Folic Acid] results in increased expression of NIP7 mRNA (PMID 22206623)
- [1,2-Dimethylhydrazine co-treated with Folic Acid] results in decreased expression of NIPA1 mRNA (PMID 22206623)
- [1,2-Dimethylhydrazine co-treated with Folic Acid] results in decreased expression of NIPAL3 mRNA (PMID 22206623)
- [1,2-Dimethylhydrazine co-treated with Folic Acid] results in decreased expression of NIPSNAP2 mRNA (PMID 22206623)
- [1,2-Dimethylhydrazine co-treated with Folic Acid] results in decreased expression of NIPSNAP3B mRNA (PMID 22206623)
- [1,2-Dimethylhydrazine co-treated with Folic Acid] results in decreased expression of NIT1 mRNA (PMID 22206623)
- [1,2-Dimethylhydrazine co-treated with Folic Acid] results in decreased expression of NIT2 mRNA (PMID 22206623)
- Folic Acid inhibits the reaction [1,2-Dimethylhydrazine results in decreased expression of NKAIN4 mRNA] (PMID 22206623)
- Folic Acid inhibits the reaction [1,2-Dimethylhydrazine results in increased expression of NKD1 mRNA] (PMID 22206623)
- Folic Acid inhibits the reaction [1,2-Dimethylhydrazine results in decreased expression of NKG7 mRNA] (PMID 22206623)
- Folic Acid inhibits the reaction [1,2-Dimethylhydrazine results in increased expression of NKTR mRNA] (PMID 22206623)
- Folic Acid inhibits the reaction [1,2-Dimethylhydrazine results in decreased expression of NKX2-2 mRNA] (PMID 22206623)
- Folic Acid inhibits the reaction [1,2-Dimethylhydrazine results in increased expression of NLE1 mRNA] (PMID 22206623)
- [1,2-Dimethylhydrazine co-treated with Folic Acid] results in decreased expression of NLRP6 mRNA (PMID 22206623)
- Folic Acid inhibits the reaction [1,2-Dimethylhydrazine results in increased expression of NME1 mRNA] (PMID 22206623)
- [1,2-Dimethylhydrazine co-treated with Folic Acid] results in decreased expression of NME2 mRNA (PMID 22206623)
- [1,2-Dimethylhydrazine co-treated with Folic Acid] results in decreased expression of NME3 mRNA (PMID 22206623)
- [1,2-Dimethylhydrazine co-treated with Folic Acid] results in decreased expression of NMRAL1 mRNA (PMID 22206623)
- Folic Acid inhibits the reaction [1,2-Dimethylhydrazine results in increased expression of NMT1 mRNA] (PMID 22206623)
- [1,2-Dimethylhydrazine co-treated with Folic Acid] results in increased expression of NMU mRNA (PMID 22206623)
- [1,2-Dimethylhydrazine co-treated with Folic Acid] results in decreased expression of NNT mRNA (PMID 22206623)
- [1,2-Dimethylhydrazine co-treated with Folic Acid] results in decreased expression of NOC3L mRNA (PMID 22206623)
- Folic Acid inhibits the reaction [1,2-Dimethylhydrazine results in increased expression of NOC4L mRNA] (PMID 22206623)
- [1,2-Dimethylhydrazine co-treated with Folic Acid] results in decreased expression of NOL12 mRNA (PMID 22206623)
- [1,2-Dimethylhydrazine co-treated with Folic Acid] results in increased expression of NOL3 mRNA (PMID 22206623)
- [1,2-Dimethylhydrazine co-treated with Folic Acid] results in decreased expression of NOL4L mRNA (PMID 22206623)
- [1,2-Dimethylhydrazine co-treated with Folic Acid] results in decreased expression of NOMO1 mRNA (PMID 22206623)
- [1,2-Dimethylhydrazine co-treated with Folic Acid] results in decreased expression of NONO mRNA (PMID 22206623)
- [1,2-Dimethylhydrazine co-treated with Folic Acid] results in decreased expression of NOP10 mRNA (PMID 22206623)
- Folic Acid inhibits the reaction [1,2-Dimethylhydrazine results in increased expression of NOP16 mRNA] (PMID 22206623)
- [1,2-Dimethylhydrazine co-treated with Folic Acid] results in decreased expression of NOP2 mRNA (PMID 22206623)
- [1,2-Dimethylhydrazine co-treated with Folic Acid] results in decreased expression of NOP58 mRNA (PMID 22206623)
- Curcumin inhibits the reaction [1,2-Dimethylhydrazine results in increased expression of NOS2 mRNA] (PMID 22982865)
- Folic Acid inhibits the reaction [1,2-Dimethylhydrazine results in increased expression of NOTCH3 mRNA] (PMID 22206623)
- Folic Acid inhibits the reaction [1,2-Dimethylhydrazine results in increased expression of NOXA1 mRNA] (PMID 22206623)
- [1,2-Dimethylhydrazine co-treated with Folic Acid] results in decreased expression of NOXO1 mRNA (PMID 22206623)
- [1,2-Dimethylhydrazine co-treated with Folic Acid] results in increased expression of NPB mRNA (PMID 22206623)
- Folic Acid inhibits the reaction [1,2-Dimethylhydrazine results in increased expression of NPC2 mRNA] (PMID 22206623)
- [1,2-Dimethylhydrazine co-treated with Folic Acid] results in decreased expression of NPDC1 mRNA (PMID 22206623)
- Folic Acid inhibits the reaction [1,2-Dimethylhydrazine results in increased expression of NPEPL1 mRNA] (PMID 22206623)
- [1,2-Dimethylhydrazine co-treated with Folic Acid] results in increased expression of NPLOC4 mRNA (PMID 22206623)
- [1,2-Dimethylhydrazine co-treated with Folic Acid] results in decreased expression of NPM1 mRNA (PMID 22206623)
- [1,2-Dimethylhydrazine co-treated with Folic Acid] results in decreased expression of NPRL2 mRNA (PMID 22206623)
- [1,2-Dimethylhydrazine co-treated with Folic Acid] results in decreased expression of NPTN mRNA (PMID 22206623)
- [1,2-Dimethylhydrazine co-treated with Folic Acid] results in decreased expression of NQO1 mRNA (PMID 22206623)
- [1,2-Dimethylhydrazine co-treated with Folic Acid] results in decreased expression of NQO2 mRNA (PMID 22206623)
- [1,2-Dimethylhydrazine co-treated with Folic Acid] results in decreased expression of NR1D2 mRNA (PMID 22206623)
- [1,2-Dimethylhydrazine co-treated with Folic Acid] results in increased expression of NR1H2 mRNA (PMID 22206623)
- [1,2-Dimethylhydrazine co-treated with Folic Acid] results in decreased expression of NR2C2AP mRNA (PMID 22206623)
- [1,2-Dimethylhydrazine co-treated with Folic Acid] results in decreased expression of NR2F2 mRNA (PMID 22206623)
- [1,2-Dimethylhydrazine co-treated with Folic Acid] results in decreased expression of NR2F6 mRNA (PMID 22206623)
- [1,2-Dimethylhydrazine co-treated with Folic Acid] results in decreased expression of NR4A1 mRNA (PMID 22206623)
- [1,2-Dimethylhydrazine co-treated with Folic Acid] results in decreased expression of NRAP mRNA (PMID 22206623)
- [1,2-Dimethylhydrazine co-treated with Folic Acid] results in decreased expression of NRAS mRNA (PMID 22206623)
- [1,2-Dimethylhydrazine co-treated with Folic Acid] results in decreased expression of NRBF2 mRNA (PMID 22206623)
- [1,2-Dimethylhydrazine co-treated with Folic Acid] results in increased expression of NRBP1 mRNA (PMID 22206623)
- Folic Acid inhibits the reaction [1,2-Dimethylhydrazine results in decreased expression of NRN1 mRNA] (PMID 22206623)
- Folic Acid inhibits the reaction [1,2-Dimethylhydrazine results in increased expression of NRP2 mRNA] (PMID 22206623)
- Folic Acid inhibits the reaction [1,2-Dimethylhydrazine results in decreased expression of NRSN1 mRNA] (PMID 22206623)
- [1,2-Dimethylhydrazine co-treated with Folic Acid] results in increased expression of NRTN mRNA (PMID 22206623)
- Folic Acid inhibits the reaction [1,2-Dimethylhydrazine results in decreased expression of NRXN2 mRNA] (PMID 22206623)
- [1,2-Dimethylhydrazine co-treated with Folic Acid] results in decreased expression of NSA2 mRNA (PMID 22206623)
- [1,2-Dimethylhydrazine co-treated with Folic Acid] results in decreased expression of NSFL1C mRNA (PMID 22206623)
- [1,2-Dimethylhydrazine co-treated with Folic Acid] results in increased expression of NSG2 mRNA (PMID 22206623)
- [1,2-Dimethylhydrazine co-treated with Folic Acid] results in increased expression of NSMAF mRNA (PMID 22206623)
- [1,2-Dimethylhydrazine co-treated with Folic Acid] results in decreased expression of NSMCE1 mRNA (PMID 22206623)
- [1,2-Dimethylhydrazine co-treated with Folic Acid] results in decreased expression of NSMCE4A mRNA (PMID 22206623)
- [1,2-Dimethylhydrazine co-treated with Folic Acid] results in increased expression of NSMF mRNA (PMID 22206623)
- [1,2-Dimethylhydrazine co-treated with Folic Acid] results in decreased expression of NT5M mRNA (PMID 22206623)
- Folic Acid inhibits the reaction [1,2-Dimethylhydrazine results in decreased expression of NTAN1 mRNA] (PMID 22206623)
- [1,2-Dimethylhydrazine co-treated with Folic Acid] results in decreased expression of NTMT1 mRNA (PMID 22206623)
- [1,2-Dimethylhydrazine co-treated with Folic Acid] results in decreased expression of NTPCR mRNA (PMID 22206623)
- [1,2-Dimethylhydrazine co-treated with Folic Acid] results in increased expression of NUB1 mRNA (PMID 22206623)
- [1,2-Dimethylhydrazine co-treated with Folic Acid] results in decreased expression of NUBP2 mRNA (PMID 22206623)
- [1,2-Dimethylhydrazine co-treated with Folic Acid] results in decreased expression of NUCB1 mRNA (PMID 22206623)
- [1,2-Dimethylhydrazine co-treated with Folic Acid] results in increased expression of NUDCD3 mRNA (PMID 22206623)
- Folic Acid inhibits the reaction [1,2-Dimethylhydrazine results in increased expression of NUDT1 mRNA] (PMID 22206623)
- [1,2-Dimethylhydrazine co-treated with Folic Acid] results in decreased expression of NUDT14 mRNA (PMID 22206623)
- [1,2-Dimethylhydrazine co-treated with Folic Acid] results in decreased expression of NUDT16L1 mRNA (PMID 22206623)
- [1,2-Dimethylhydrazine co-treated with Folic Acid] results in decreased expression of NUDT19 mRNA (PMID 22206623)
- [1,2-Dimethylhydrazine co-treated with Folic Acid] results in decreased expression of NUDT2 mRNA (PMID 22206623)
- [1,2-Dimethylhydrazine co-treated with Folic Acid] results in decreased expression of NUDT21 mRNA (PMID 22206623)
- [1,2-Dimethylhydrazine co-treated with Folic Acid] results in decreased expression of NUDT22 mRNA (PMID 22206623)
- [1,2-Dimethylhydrazine co-treated with Folic Acid] results in increased expression of NUDT5 mRNA (PMID 22206623)
- [1,2-Dimethylhydrazine co-treated with Folic Acid] results in decreased expression of NUDT9 mRNA (PMID 22206623)
- [1,2-Dimethylhydrazine co-treated with Folic Acid] results in increased expression of NUMA1 mRNA (PMID 22206623)
- [1,2-Dimethylhydrazine co-treated with Folic Acid] results in decreased expression of NUP133 mRNA (PMID 22206623)
- [1,2-Dimethylhydrazine co-treated with Folic Acid] results in decreased expression of NUP210 mRNA (PMID 22206623)
- [1,2-Dimethylhydrazine co-treated with Folic Acid] results in decreased expression of NUP54 mRNA (PMID 22206623)
- [1,2-Dimethylhydrazine co-treated with Folic Acid] results in increased expression of NUP62 mRNA (PMID 22206623)
- [1,2-Dimethylhydrazine co-treated with Folic Acid] results in decreased expression of NUP85 mRNA (PMID 22206623)
- Folic Acid inhibits the reaction [1,2-Dimethylhydrazine results in increased expression of NUP93 mRNA] (PMID 22206623)
- [1,2-Dimethylhydrazine co-treated with Folic Acid] results in decreased expression of NUPR1 mRNA (PMID 22206623)
- [1,2-Dimethylhydrazine co-treated with Folic Acid] results in decreased expression of NUS1 mRNA (PMID 22206623)
- [1,2-Dimethylhydrazine co-treated with Folic Acid] results in decreased expression of NUTF2 mRNA (PMID 22206623)
- [1,2-Dimethylhydrazine co-treated with Folic Acid] results in increased expression of NXN mRNA (PMID 22206623)
- Folic Acid inhibits the reaction [1,2-Dimethylhydrazine results in decreased expression of NXT2 mRNA] (PMID 22206623)
- [1,2-Dimethylhydrazine co-treated with Folic Acid] results in decreased expression of OASL2 mRNA (PMID 22206623)
- [1,2-Dimethylhydrazine co-treated with Folic Acid] results in decreased expression of OAT mRNA (PMID 22206623)
- [1,2-Dimethylhydrazine co-treated with Folic Acid] results in increased expression of OAZ1 mRNA (PMID 22206623)
- [1,2-Dimethylhydrazine co-treated with Folic Acid] results in decreased expression of OCIAD1 mRNA (PMID 22206623)
- Folic Acid inhibits the reaction [1,2-Dimethylhydrazine results in decreased expression of OCRL mRNA] (PMID 22206623)
- [1,2-Dimethylhydrazine co-treated with Folic Acid] results in decreased expression of ODC1 mRNA (PMID 22206623)
- [1,2-Dimethylhydrazine co-treated with Folic Acid] results in decreased expression of ODF2 mRNA (PMID 22206623)
- [1,2-Dimethylhydrazine co-treated with Folic Acid] results in increased expression of OGDH mRNA (PMID 22206623)
- Folic Acid inhibits the reaction [1,2-Dimethylhydrazine results in decreased expression of OGFOD1 mRNA] (PMID 22206623)
- [1,2-Dimethylhydrazine co-treated with Folic Acid] results in decreased expression of OGFOD3 mRNA (PMID 22206623)
- [1,2-Dimethylhydrazine co-treated with Folic Acid] results in decreased expression of OGT mRNA (PMID 22206623)
- [1,2-Dimethylhydrazine co-treated with Folic Acid] results in decreased expression of OLA1 mRNA (PMID 22206623)
- Folic Acid inhibits the reaction [1,2-Dimethylhydrazine results in increased expression of OLFML3 mRNA] (PMID 22206623)
- Folic Acid inhibits the reaction [1,2-Dimethylhydrazine results in decreased expression of OPA1 mRNA] (PMID 22206623)
- Folic Acid inhibits the reaction [1,2-Dimethylhydrazine results in increased expression of OPA3 mRNA] (PMID 22206623)
- [1,2-Dimethylhydrazine co-treated with Folic Acid] results in decreased expression of OPHN1 mRNA (PMID 22206623)
- [1,2-Dimethylhydrazine co-treated with Folic Acid] results in decreased expression of OPLAH mRNA (PMID 22206623)
- Folic Acid inhibits the reaction [1,2-Dimethylhydrazine results in decreased expression of OR10D1B mRNA] (PMID 22206623)
- Folic Acid inhibits the reaction [1,2-Dimethylhydrazine results in decreased expression of OR12D13 mRNA] (PMID 22206623)
- Folic Acid inhibits the reaction [1,2-Dimethylhydrazine results in decreased expression of OR13L2 mRNA] (PMID 22206623)
- [1,2-Dimethylhydrazine co-treated with Folic Acid] results in increased expression of OR1E31 mRNA (PMID 22206623)
- Folic Acid inhibits the reaction [1,2-Dimethylhydrazine results in decreased expression of OR2Y14 mRNA] (PMID 22206623)
- Folic Acid inhibits the reaction [1,2-Dimethylhydrazine results in decreased expression of OR4G17 mRNA] (PMID 22206623)
- Folic Acid inhibits the reaction [1,2-Dimethylhydrazine results in decreased expression of OR51AF1 mRNA] (PMID 22206623)
- Folic Acid inhibits the reaction [1,2-Dimethylhydrazine results in decreased expression of OR51Q1 mRNA] (PMID 22206623)
- Folic Acid inhibits the reaction [1,2-Dimethylhydrazine results in decreased expression of OR52AE7 mRNA] (PMID 22206623)
- Folic Acid inhibits the reaction [1,2-Dimethylhydrazine results in decreased expression of OR52B3 mRNA] (PMID 22206623)
- Folic Acid inhibits the reaction [1,2-Dimethylhydrazine results in decreased expression of OR52R1C mRNA] (PMID 22206623)
- [1,2-Dimethylhydrazine co-treated with Folic Acid] results in increased expression of OR52Z12 mRNA (PMID 22206623)
- Folic Acid inhibits the reaction [1,2-Dimethylhydrazine results in decreased expression of OR55B4 mRNA] (PMID 22206623)
- Folic Acid inhibits the reaction [1,2-Dimethylhydrazine results in decreased expression of OR6B13 mRNA] (PMID 22206623)
- Folic Acid inhibits the reaction [1,2-Dimethylhydrazine results in decreased expression of OR6C74 mRNA] (PMID 22206623)
- [1,2-Dimethylhydrazine co-treated with Folic Acid] results in increased expression of OR8D6 mRNA (PMID 22206623)
- Folic Acid inhibits the reaction [1,2-Dimethylhydrazine results in increased expression of ORAI1 mRNA] (PMID 22206623)
- [1,2-Dimethylhydrazine co-treated with Folic Acid] results in decreased expression of ORAI3 mRNA (PMID 22206623)
- [1,2-Dimethylhydrazine co-treated with Folic Acid] results in decreased expression of ORC3 mRNA (PMID 22206623)
- [1,2-Dimethylhydrazine co-treated with Folic Acid] results in decreased expression of ORC6 mRNA (PMID 22206623)
- [1,2-Dimethylhydrazine co-treated with Folic Acid] results in decreased expression of ORMDL1 mRNA (PMID 22206623)
- [1,2-Dimethylhydrazine co-treated with Folic Acid] results in decreased expression of ORMDL2 mRNA (PMID 22206623)
- Folic Acid inhibits the reaction [1,2-Dimethylhydrazine results in decreased expression of OSBPL11 mRNA] (PMID 22206623)
- [1,2-Dimethylhydrazine co-treated with Folic Acid] results in decreased expression of OSBPL1A mRNA (PMID 22206623)
- [1,2-Dimethylhydrazine co-treated with Folic Acid] results in decreased expression of OSBPL2 mRNA (PMID 22206623)
- [1,2-Dimethylhydrazine co-treated with Folic Acid] results in decreased expression of OSBPL3 mRNA (PMID 22206623)
- [1,2-Dimethylhydrazine co-treated with Folic Acid] results in decreased expression of OSBPL7 mRNA (PMID 22206623)
- [1,2-Dimethylhydrazine co-treated with Folic Acid] results in decreased expression of OSGEP mRNA (PMID 22206623)
- [1,2-Dimethylhydrazine co-treated with Folic Acid] results in decreased expression of OSGEPL1 mRNA (PMID 22206623)
- [1,2-Dimethylhydrazine co-treated with Folic Acid] results in decreased expression of OSGIN1 mRNA (PMID 22206623)
- [1,2-Dimethylhydrazine co-treated with Folic Acid] results in increased expression of OSMR mRNA (PMID 22206623)
- [1,2-Dimethylhydrazine co-treated with Folic Acid] results in decreased expression of OST4 mRNA (PMID 22206623)
- [1,2-Dimethylhydrazine co-treated with Folic Acid] results in decreased expression of OSTC mRNA (PMID 22206623)
- [1,2-Dimethylhydrazine co-treated with Folic Acid] results in decreased expression of OSTF1 mRNA (PMID 22206623)
- Folic Acid inhibits the reaction [1,2-Dimethylhydrazine results in decreased expression of OTUD4 mRNA] (PMID 22206623)
- [1,2-Dimethylhydrazine co-treated with Folic Acid] results in decreased expression of OTUD6B mRNA (PMID 22206623)
- [1,2-Dimethylhydrazine co-treated with Folic Acid] results in decreased expression of OTULIN mRNA (PMID 22206623)
- [1,2-Dimethylhydrazine co-treated with Folic Acid] results in decreased expression of OVCA2 mRNA (PMID 22206623)
- [1,2-Dimethylhydrazine co-treated with Folic Acid] results in decreased expression of OVOL2 mRNA (PMID 22206623)
- Folic Acid inhibits the reaction [1,2-Dimethylhydrazine results in decreased expression of OXCT1 mRNA] (PMID 22206623)
- [1,2-Dimethylhydrazine co-treated with Folic Acid] results in decreased expression of OXLD1 mRNA (PMID 22206623)
- [1,2-Dimethylhydrazine co-treated with Folic Acid] results in decreased expression of OXNAD1 mRNA (PMID 22206623)
- Folic Acid inhibits the reaction [1,2-Dimethylhydrazine results in decreased expression of OXR1 mRNA] (PMID 22206623)
- Folic Acid inhibits the reaction [1,2-Dimethylhydrazine results in increased expression of OXSR1 mRNA] (PMID 22206623)
- [1,2-Dimethylhydrazine co-treated with Folic Acid] results in decreased expression of P2RY6 mRNA (PMID 22206623)
- [1,2-Dimethylhydrazine co-treated with Folic Acid] results in decreased expression of P4HA2 mRNA (PMID 22206623)
- [1,2-Dimethylhydrazine co-treated with Folic Acid] results in decreased expression of P4HB mRNA (PMID 22206623)
- [1,2-Dimethylhydrazine co-treated with Folic Acid] results in decreased expression of PABIR1 mRNA (PMID 22206623)
- Folic Acid inhibits the reaction [1,2-Dimethylhydrazine results in decreased expression of PABIR2 mRNA] (PMID 22206623)
- Folic Acid inhibits the reaction [1,2-Dimethylhydrazine results in increased expression of PABPC1 mRNA] (PMID 22206623)
- [1,2-Dimethylhydrazine co-treated with Folic Acid] results in increased expression of PACSIN2 mRNA (PMID 22206623)
- Folic Acid inhibits the reaction [1,2-Dimethylhydrazine results in decreased expression of PADI1 mRNA] (PMID 22206623)
- [1,2-Dimethylhydrazine co-treated with Folic Acid] results in increased expression of PAF1 mRNA (PMID 22206623)
- [1,2-Dimethylhydrazine co-treated with Folic Acid] results in decreased expression of PAFAH1B1 mRNA (PMID 22206623)
- [1,2-Dimethylhydrazine co-treated with Folic Acid] results in decreased expression of PAGR1A mRNA (PMID 22206623)
- Folic Acid inhibits the reaction [1,2-Dimethylhydrazine results in increased expression of PAICS mRNA] (PMID 22206623)
- [1,2-Dimethylhydrazine co-treated with Folic Acid] results in increased expression of PAIP2B mRNA (PMID 22206623)
- Folic Acid inhibits the reaction [1,2-Dimethylhydrazine results in increased expression of PAK1 mRNA] (PMID 22206623)
- Folic Acid inhibits the reaction [1,2-Dimethylhydrazine results in decreased expression of PAK2 mRNA] (PMID 22206623)
- [1,2-Dimethylhydrazine co-treated with Folic Acid] results in increased expression of PAK4 mRNA (PMID 22206623)
- [1,2-Dimethylhydrazine co-treated with Folic Acid] results in decreased expression of PAM16 mRNA (PMID 22206623)
- [1,2-Dimethylhydrazine co-treated with Folic Acid] results in increased expression of PAMR1 mRNA (PMID 22206623)
- [1,2-Dimethylhydrazine co-treated with Folic Acid] results in increased expression of PAN2 mRNA (PMID 22206623)
- [1,2-Dimethylhydrazine co-treated with Folic Acid] results in increased expression of PAN3 mRNA (PMID 22206623)
- [1,2-Dimethylhydrazine co-treated with Folic Acid] results in decreased expression of PANK2 mRNA (PMID 22206623)
- [1,2-Dimethylhydrazine co-treated with Folic Acid] results in increased expression of PANX1 mRNA (PMID 22206623)
- [1,2-Dimethylhydrazine co-treated with Folic Acid] results in decreased expression of PAPOLA mRNA (PMID 22206623)
- [1,2-Dimethylhydrazine co-treated with Folic Acid] results in decreased expression of PAPOLG mRNA (PMID 22206623)
- [1,2-Dimethylhydrazine co-treated with Folic Acid] results in decreased expression of PAPSS1 mRNA (PMID 22206623)
- [1,2-Dimethylhydrazine co-treated with Folic Acid] results in increased expression of PAPSS2 mRNA (PMID 22206623)
- [1,2-Dimethylhydrazine co-treated with Folic Acid] results in decreased expression of PAQR4 mRNA (PMID 22206623)
- [1,2-Dimethylhydrazine co-treated with Folic Acid] results in decreased expression of PARG mRNA (PMID 22206623)
- [1,2-Dimethylhydrazine co-treated with Folic Acid] results in decreased expression of PARK7 mRNA (PMID 22206623)
- Folic Acid inhibits the reaction [1,2-Dimethylhydrazine results in increased expression of PARL mRNA] (PMID 22206623)
- [1,2-Dimethylhydrazine co-treated with Folic Acid] results in decreased expression of PARM1 mRNA (PMID 22206623)
- [1,2-Dimethylhydrazine co-treated with Folic Acid] results in increased expression of PARN mRNA (PMID 22206623)
- Folic Acid inhibits the reaction [1,2-Dimethylhydrazine results in increased expression of PARP1 mRNA] (PMID 22206623)
- [1,2-Dimethylhydrazine co-treated with Folic Acid] results in decreased expression of PARP3 mRNA (PMID 22206623)
- [1,2-Dimethylhydrazine co-treated with Folic Acid] results in decreased expression of PARP6 mRNA (PMID 22206623)
- [1,2-Dimethylhydrazine co-treated with Folic Acid] results in decreased expression of PARP9 mRNA (PMID 22206623)
- Folic Acid inhibits the reaction [1,2-Dimethylhydrazine results in increased expression of PARVA mRNA] (PMID 22206623)
- [1,2-Dimethylhydrazine co-treated with Folic Acid] results in decreased expression of PATL1 mRNA (PMID 22206623)
- [1,2-Dimethylhydrazine co-treated with Folic Acid] results in increased expression of PBDC1 mRNA (PMID 22206623)
- [1,2-Dimethylhydrazine co-treated with Folic Acid] results in increased expression of PBX1 mRNA (PMID 22206623)
- [1,2-Dimethylhydrazine co-treated with Folic Acid] results in increased expression of PBX2 mRNA (PMID 22206623)
- [1,2-Dimethylhydrazine co-treated with Folic Acid] results in decreased expression of PCBD1 mRNA (PMID 22206623)
- [1,2-Dimethylhydrazine co-treated with Folic Acid] results in decreased expression of PCBD2 mRNA (PMID 22206623)
- [1,2-Dimethylhydrazine co-treated with Folic Acid] results in increased expression of PCBP1 mRNA (PMID 22206623)
- Folic Acid inhibits the reaction [1,2-Dimethylhydrazine results in decreased expression of PCBP2 mRNA] (PMID 22206623)
- [1,2-Dimethylhydrazine co-treated with Folic Acid] results in decreased expression of PCED1A mRNA (PMID 22206623)
- [1,2-Dimethylhydrazine co-treated with Folic Acid] results in increased expression of PCED1B mRNA (PMID 22206623)
- [1,2-Dimethylhydrazine co-treated with Folic Acid] results in decreased expression of PCGF1 mRNA (PMID 22206623)
- [1,2-Dimethylhydrazine co-treated with Folic Acid] results in decreased expression of PCLAF mRNA (PMID 22206623)
- Folic Acid inhibits the reaction [1,2-Dimethylhydrazine results in decreased expression of PCLO mRNA] (PMID 22206623)
- [1,2-Dimethylhydrazine co-treated with Folic Acid] results in decreased expression of PCMT1 mRNA (PMID 22206623)
- [1,2-Dimethylhydrazine co-treated with Folic Acid] results in decreased expression of PCMTD1 mRNA (PMID 22206623)
- [1,2-Dimethylhydrazine co-treated with Folic Acid] results in decreased expression of PCNA mRNA (PMID 22206623)
- [1,2-Dimethylhydrazine co-treated with Folic Acid] results in decreased expression of PCNP mRNA (PMID 22206623)
- [1,2-Dimethylhydrazine co-treated with Folic Acid] results in decreased expression of PCNX3 mRNA (PMID 22206623)
- Folic Acid inhibits the reaction [1,2-Dimethylhydrazine results in decreased expression of PCSK1N mRNA] (PMID 22206623)
- [1,2-Dimethylhydrazine co-treated with Folic Acid] results in decreased expression of PCSK7 mRNA (PMID 22206623)
- [1,2-Dimethylhydrazine co-treated with Folic Acid] results in decreased expression of PCYOX1 mRNA (PMID 22206623)
- [1,2-Dimethylhydrazine co-treated with Folic Acid] results in decreased expression of PDAP1 mRNA (PMID 22206623)
- [1,2-Dimethylhydrazine co-treated with Folic Acid] results in decreased expression of PDCD10 mRNA (PMID 22206623)
- [1,2-Dimethylhydrazine co-treated with Folic Acid] results in decreased expression of PDCD2 mRNA (PMID 22206623)
- [1,2-Dimethylhydrazine co-treated with Folic Acid] results in decreased expression of PDCD2L mRNA (PMID 22206623)
- [1,2-Dimethylhydrazine co-treated with Folic Acid] results in decreased expression of PDCD5 mRNA (PMID 22206623)
- [1,2-Dimethylhydrazine co-treated with Folic Acid] results in decreased expression of PDCD6 mRNA (PMID 22206623)
- [1,2-Dimethylhydrazine co-treated with Folic Acid] results in increased expression of PDE1B mRNA (PMID 22206623)
- [1,2-Dimethylhydrazine co-treated with Folic Acid] results in decreased expression of PDE4A mRNA (PMID 22206623)
- [1,2-Dimethylhydrazine co-treated with Folic Acid] results in increased expression of PDE4DIP mRNA (PMID 22206623)
- [1,2-Dimethylhydrazine co-treated with Folic Acid] results in decreased expression of PDE6D mRNA (PMID 22206623)
- [1,2-Dimethylhydrazine co-treated with Folic Acid] results in decreased expression of PDE9A mRNA (PMID 22206623)
- [1,2-Dimethylhydrazine co-treated with Folic Acid] results in increased expression of PDGFRA mRNA (PMID 22206623)
- [1,2-Dimethylhydrazine co-treated with Folic Acid] results in decreased expression of PDHA1 mRNA (PMID 22206623)
- [1,2-Dimethylhydrazine co-treated with Folic Acid] results in decreased expression of PDHB mRNA (PMID 22206623)
- Folic Acid inhibits the reaction [1,2-Dimethylhydrazine results in increased expression of PDIA4 mRNA] (PMID 22206623)
- [1,2-Dimethylhydrazine co-treated with Folic Acid] results in decreased expression of PDK3 mRNA (PMID 22206623)
- [1,2-Dimethylhydrazine co-treated with Folic Acid] results in decreased expression of PDLIM5 mRNA (PMID 22206623)
- [1,2-Dimethylhydrazine co-treated with Folic Acid] results in increased expression of PDPK1 mRNA (PMID 22206623)
- [1,2-Dimethylhydrazine co-treated with Folic Acid] results in decreased expression of PDRG1 mRNA (PMID 22206623)
- [1,2-Dimethylhydrazine co-treated with Folic Acid] results in decreased expression of PDSS1 mRNA (PMID 22206623)
- Folic Acid inhibits the reaction [1,2-Dimethylhydrazine results in increased expression of PDXDC1 mRNA] (PMID 22206623)
- [1,2-Dimethylhydrazine co-treated with Folic Acid] results in increased expression of PDYN mRNA (PMID 22206623)
- [1,2-Dimethylhydrazine co-treated with Folic Acid] results in decreased expression of PDZD11 mRNA (PMID 22206623)
- [1,2-Dimethylhydrazine co-treated with Folic Acid] results in increased expression of PEA15A mRNA (PMID 22206623)
- Folic Acid inhibits the reaction [1,2-Dimethylhydrazine results in increased expression of PEBP1 mRNA] (PMID 22206623)
- [1,2-Dimethylhydrazine co-treated with Folic Acid] results in decreased expression of PECR mRNA (PMID 22206623)
- [1,2-Dimethylhydrazine co-treated with Folic Acid] results in decreased expression of PEF1 mRNA (PMID 22206623)
- [1,2-Dimethylhydrazine co-treated with Folic Acid] results in decreased expression of PELI2 mRNA (PMID 22206623)
- [1,2-Dimethylhydrazine co-treated with Folic Acid] results in decreased expression of PELO mRNA (PMID 22206623)
